Pathway figure: Crosstalk between the Hippo Pathway and the Wnt Pathway in Huntington’s Disease and Other Neurodegenerative Disorders
Paper: Crosstalk between the Hippo Pathway and the Wnt Pathway in Huntington’s Disease and Other Neurodegenerative Disorders. Pasquale Sileo, et al. Cells. 2022 Nov;11(22):3631. PMC9688160, F3
Automatic matches of the figure's words to Homo sapiens gene names (unchecked): LATS1, LATS2, MST1, MAP4K4, MAP4K3, MAP4K5, MAP4K1, MAP4K2, AXL, LRP5, LRP6, APC, GSK3B, CTNNB1, HTT

Caption: A schematic resume of the modifications of the Hippo and the Wnt pathways found in HD models and post-mortem HD brains. (a) Hippo pathway. (b) Wnt pathway. See text for details [,,,,,,].
